MNXR198699: reaction in the MetaNetX namespace

Reaction: 2-oxopent-4-enoate (MNXM1364411) + H2O (WATER) = (S)-4-hydroxy-2-oxopentanoate (MNXM1364820)
Mass and charge balanced.
Compounds:
- 2-oxopent-4-enoate (MNXM1364411; chebi:11641), C5H5O3, charge -1, SMILES C=CCC(=O)C(=O)[O-]
- H2O (WATER; mnx:WATER), H2O, charge 0, SMILES [H]O[H]
- (S)-4-hydroxy-2-oxopentanoate (MNXM1364820; chebi:73143), C5H7O4, charge -1, SMILES C[C@H](O)CC(=O)C(=O)[O-]

The same reaction in each source database:
- ModelSEED rxn46208: 4-Hydroxy-2-oxovalerate = H2O + (2Z)-2-hydroxypenta-2,4-dienoate
